Nitroalkane (cpd03610) in ModelSEED biochemistry

formula NO2R, charge 0, mass 47.0; SMILES *[N+](=O)[O-]

Synonyms: a nitrohydrocarbon

KEGG C06058; MetaCyc Nitrohydrocarbons, Primary-Nitroalkanes

Consumed in:
- H2O + O2 + Nitroalkane <=> H2O2 + Nitrite + RCHO (rxn40201)
- H2O + O2 + Nitroalkane <=> H2O2 + Nitrite + Ketone (rxn40202)